MNXR131442: endothelin-converting enzyme 1

Reaction: Peptide (MNXM1104003) + L-Phe-L-Arg (MNXM20408) = bradykinin (MNXM2505) + H2O (WATER)
Not balanced or not checked.
Compounds:
- Peptide (MNXM1104003; sabiorkM:2562), C4H6N2O3*2, charge 0, SMILES [*]C(N)C(=O)NC([*])C(=O)O
- L-Phe-L-Arg (MNXM20408; chebi:133147), C15H24N5O3, charge 1, SMILES NC(=[NH2+])NCCC[C@H](NC(=O)[C@@H]([NH3+])CC1=CC=CC=C1)C(=O)[O-]
- bradykinin (MNXM2505; chebi:132988), C50H75N15O11, charge 2, SMILES NC(=[NH2+])NCCC[C@H](NC(=O)[C@H](CC1=CC=CC=C1)NC(=O)[C@@H]1CCCN1C(=O)[C@H](CO)NC(=O)[C@H](CC1=CC=CC=C1)NC(=O)CNC(=O)[C@@H]1CCCN1C(=O)[C@@H]1CCCN1C(=O)[C@@H]([NH3+])CCCNC(N)=[NH2+])C(=O)[O-]
- H2O (WATER; mnx:WATER), H2O, charge 0, SMILES [H]O[H]
EC numbers: 3.4.24.71 (endothelin-converting enzyme 1)

The same reaction in each source database:
- SABIO-RK 12683: H2O + Bradykinin = Peptide + Phe-Arg
